microRNA: hsa-miR-4726-3p
Species: Homo sapiens
Database: miRTarBase
Content: experimentally tested microRNA to target interactions; genes are those of the organism named

Weak evidence from HITS-CLIP, PMID 19536157 (20):
- BACH2 (BACH transcriptional regulator 2)
- CIAO1 (cytosolic iron-sulfur assembly component 1)
- CYB561A3 (cytochrome b561 family member A3)
- DIRAS1 (DIRAS family GTPase 1)
- DMWD (DM1 locus, WD repeat containing)
- FAM216A (family with sequence similarity 216 member A)
- GOLGA7B (golgin A7 family member B)
- IDH2 (isocitrate dehydrogenase (NADP(+)) 2)
- IL20RB (interleukin 20 receptor subunit beta)
- LCE1A (late cornified envelope 1A)
- MFSD12 (major facilitator superfamily domain containing 12)
- NOA1 (nitric oxide associated 1)
- PCYT2 (phosphate cytidylyltransferase 2, ethanolamine)
- RGS12 (regulator of G protein signaling 12)
- SLC25A22 (solute carrier family 25 member 22)
- SSTR3 (somatostatin receptor 3)
- TMEM184A (transmembrane protein 184A)
- TSPAN11 (tetraspanin 11)
- XRCC5 (X-ray repair cross complementing 5)
- ZNF486 (zinc finger protein 486)

Weak evidence from HITS-CLIP, PMID 23313552 (6):
- NUP98 (nucleoporin 98 and 96 precursor)
- IL6R (interleukin 6 receptor)
- PTCHD3 (patched domain containing 3 (gene/pseudogene))
- APOL1 (apolipoprotein L1)
- NKD1 (NKD inhibitor of Wnt signaling pathway 1)
- B4GALT1 (beta-1,4-galactosyltransferase 1)

Weak evidence from HITS-CLIP, PMID 23824327 (85):
MSANTD4, CPM, HSD17B12, KDELR1, GATA6, ALDOA, RAD51, ZDHHC5, H2BC11, EIF2B5, AIPL1, MICA, RNF14, CERS4, GALM, APCDD1, UBXN7, ZNF485, SIRAL2, ACSL6, ZNF844, DCAF10, FOXK1, KLF8, TMEM78,
MFSD6, WDR75, MFAP5, SCAMP1, PRKAR2A, RAB27A, TMIGD2, ZNF487, RACGAP1, PMPCA, PRPF4, CAV2, RND2, POU5F1B, RSL1D1, IP6K1, PXMP4, ADM2, SLC12A5, MCTS1, POFUT1, PLA2G12A, CERT1, ARHGEF39, TNFRSF13C,
PHLDA3, DNAJB13, SLC25A51, FAABTP, CENPBD1P, ZNF557, ZNF860, DTWD2, CEP76, FXN, MYO1F, RRP36, CCBE1, SYNJ2BP, PPTC7, PLEKHM3, CEP135, LYSET, FGFR1OP2, HRH1, NYAP2, RPL34, MYPN, ZNF329, RTTN,
CYCS, SYAP1, PNPT1, LIAS, POFUT4, TTLL12, DSEL, BHMT2, KIAA1958, MTA3

Weak evidence from HITS-CLIP, PMID 24906430 (2):
PTCHD1 BTN3A2

Weak evidence from HITS-CLIP, PMID 27418678 (2):
MNT, RAB3IP

Weak evidence from PAR-CLIP, PMID 20371350 (4):
ZBTB25, MLLT10, TRIM10, THYN1

Weak evidence from PAR-CLIP, PMID 21572407 (7):
- BCAS4 (breast carcinoma amplified sequence 4)
- CEP89 (centrosomal protein 89)
- CRK (CRK proto-oncogene, adaptor protein)
- FRAT2 (FRAT regulator of Wnt signaling pathway 2)
- MAPK1IP1L (mitogen-activated protein kinase 1 interacting protein 1 like)
- SLC25A45 (solute carrier family 25 member 45)
- SPATA18 (spermatogenesis associated 18)

Weak evidence from PAR-CLIP, PMID 22012620 (9):
- ARHGAP27 (Rho GTPase activating protein 27)
- C18orf32 (chromosome 18 open reading frame 32)
- ILDR1 (immunoglobulin like domain containing receptor 1)
- OMD (osteomodulin)
- PRORP (protein only RNase P catalytic subunit)
- PRR11 (proline rich 11)
- SERPINH1 (serpin family H member 1)
- TAB1 (TGF-beta activated kinase 1 (MAP3K7) binding protein 1)
- ZNF620 (zinc finger protein 620)

Weak evidence from PAR-CLIP, PMID 22100165 (1):
SLC25A10

Weak evidence from PAR-CLIP, PMID 22291592 (1):
TPT1

Weak evidence from PAR-CLIP, PMID 23446348 (4):
- BRCA1 (BRCA1 DNA repair associated)
- KMT2D (lysine methyltransferase 2D)
- SLC38A1 (solute carrier family 38 member 1)
- UBE2A (ubiquitin conjugating enzyme E2 A)

Weak evidence from PAR-CLIP, PMID 23592263 (23):
HEYL, SHMT2, TNFSF14, IGFBP5, ETV3, ATP6V0B, PTPN14, PTPRB, BBC3, HDGF, PACS2, EIF1AX, APEX1, MRPL52, UNK, SF3B3, MYL9, CES2, ACVR1B, DYNLL1, G6PC1, CDKL1, APH1A

Weak evidence from PAR-CLIP, PMID 26701625 (10):
- BLCAP (BLCAP apoptosis inducing factor)
- KHNYN (KH and NYN domain containing)
- TMEM184B (transmembrane protein 184B)
- NAB2 (NGFI-A binding protein 2)
- LRRC59 (leucine rich repeat containing 59)
- ALKBH5 (alkB homolog 5, RNA demethylase)
- MEF2D (myocyte enhancer factor 2D)
- KPNA6 (karyopherin subunit alpha 6)
- SETD1B (SET domain containing 1B, histone lysine methyltransferase)
- SETD2 (SET domain containing 2, histone lysine methyltransferase)

Weak evidence from PAR-CLIP, PMID 27292025 (26):
- RUBCNL (rubicon like autophagy enhancer)
- ARFGEF3 (ARFGEF family member 3)
- METTL2B (methyltransferase 2B, tRNA N3-cytidine)
- EFCAB11 (EF-hand calcium binding domain 11)
- BRMS1L (BRMS1 like transcriptional repressor)
- GMEB1 (glucocorticoid modulatory element binding protein 1)
- NOP53 (NOP53 ribosome biogenesis factor)
- GPBP1 (GC-rich promoter binding protein 1)
- IFT22 (intraflagellar transport 22)
- METTL22 (methyltransferase 22, Kin17 lysine)
- FCAR (Fc alpha receptor)
- ERCC6L2 (ERCC excision repair 6 like 2)
- SPPL2A (signal peptide peptidase like 2A)
- GOLGA2 (golgin A2)
- KIF3A (kinesin family member 3A)
- RABL3 (RAB, member of RAS oncogene family like 3)
- GPN1 (GPN-loop GTPase 1)
- GTF3C6 (general transcription factor IIIC subunit 6)
- SPIB (Spi-B transcription factor)
- PALM2AKAP2 (PALM2 and AKAP2 fusion)
- PPM1K (protein phosphatase, Mg2+/Mn2+ dependent 1K)
- GPN2 (GPN-loop GTPase 2)
- TIRAP (TIR domain containing adaptor protein)
- TMEM154 (transmembrane protein 154)
- GRM6 (glutamate metabotropic receptor 6)
- CNNM1 (cyclin and CBS domain divalent metal cation transport mediator 1)
